Protein: GATA6 (GATA binding protein 6)
Organism: Homo sapiens
Source: PhosphoSitePlus regulatory sites
Protein type: Motility/polarity/chemotaxis; Transcription factor
UniProt: Q92908-2

Modified sites with a known effect (3):
- S37 phosphorylation: REPSTPPsPISSSSS | function: protein degradation | process: transcription, induced | note: alleviates GATA6 repression of transcription | PMID 27273097
- S266 phosphorylation: VSARFPYsPSPPMAN | domain GATA-N | process: transcription, induced; cell growth, altered | PMID 18454176
- S290 phosphorylation: KPQKRVPsSRRLGLS | function: protein stabilization; molecular association, regulation | process: cell growth, inhibited; transcription, induced | other binding: DNA (induced) | PMID 25969542
